Pathway figure: FGF signaling pathway
Paper: Angiogenesis-Related Pathways in the Pathogenesis of Ovarian Cancer. Nikos G. Gavalas, et al. Int J Mol Sci. 2013 Aug;14(8):15885-15909. PMC3759892, F4
Text mining of the figure suggests these Homo sapiens genes: PIK3CB, PIK3CD, PIK3R5, FGF19, FGF8, PIK3CA, FGF7, FGF5, FGF22, PIK3CG, FGF6, PIK3R6, FGFR4, FGF23, PIK3R4, MAP3K1, FGF21, FGF4, FGFR1, NISCH, FGFR3, FGFR2, FGF13, MAP2K1, NRAS, FGF3, MAP2K2, FGF12, HRAS, FGF18, FGF20, RAF1, FGF16, KRAS, FGF17, MAPK1, FGF1, PLCG1, FGF14, MAPK3, PLCG2, FGF9, FGF2, FGF10, FGF11, MAPK10, PIK3R3, FGFRL1, MAPK8, MAPK9

Caption: An overview of the FGF signaling pathway.
